CDY1B (chromodomain protein, Y-linked, 1B)
Signalling relations curated in SPIKE. Organism: Homo sapiens.

- Interacts with: KPNA5 (IP) [PMID 16713569]; KPNA6 (IP) [PMID 16713569]